# 2'-N-acetylparomamine deacetylase (neoL, UniProt A0A1D8G9U7)

Organism: not recorded
EC: 3.5.1.112

## Reactions catalysed
2'-N-Acetylparomamine + Water <=> Paromamine + Acetic acid
 2'''-N-Acetyl-6'''-deamino-6'''-hydroxyneomycin C + Water <=> 6'''-Deamino-6'''-hydroxyneomycin C  + Acetic acid